SV2A (Homo sapiens): relations recorded in Comparative Toxicogenomics Database
This database curates links between chemicals and genes. Its gene-to-gene pairs are inferred by rule, often only because both genes are linked to the same chemical, so the cited papers may not show a direct effect.

SV2A has its expression controlled by NOG [PMID 27188386].
SV2A is affected by 2-methylcholine [PMID 21179406]; Arsenic [PMID 21291286]; Licochalcone B [PMID 33647349]; all-trans-retinoic acid [PMID 33167477]; aristolochic acid A [PMID 33212167]; benzo[a]pyrene [PMID 27901495]; bisphenol A [PMID 29275510, 30816183, 32528016]; carbamazepine [PMID 25979313]; dorsomorphin [PMID 27188386]; doxorubicin [PMID 29803840]; fonofos [PMID 22847954]; heroin [PMID 16710320]; ivermectin [PMID 32959892]; parathion [PMID 22847954]; potassium chromate [PMID 22714537]; sunitinib [PMID 31533062]; terbufos [PMID 22847954]; trichostatin A [PMID 24935251, 26272509, 27188386]; valproic acid [PMID 23179753, 25979313, 29154799].